ZFAND6 (zinc finger, AN1-type domain 6)
Signalling relations curated in SPIKE. Organism: Homo sapiens.

Interacts with: DNM2 (IP) [PMID 16169070]; TRAF2 (IP) [PMID 16189514, 16713569]